(R)-pantothenate biosynthesis in Burkholderia mallei (strain SAVP1)

Class: Cofactor biosynthesis

Sub-pathway: (R)-pantoate from 3-methyl-2-oxobutanoate
Step 1 of 2: 3-methyl-2-oxobutanoate hydroxymethyltransferase, gene panB (BMASAVP1_A0504), UniProt A1V0V0, EC 2.1.2.11
  (6R)-5,10-methylene-5,6,7,8-tetrahydrofolate + 3-methyl-2-oxobutanoate + H2O = 2-dehydropantoate + (6S)-5,6,7,8-tetrahydrofolate [RHEA:11824]
  Cofactors: Mg(2+)
  Location: Cytoplasm
  Evidence for the pathway: by sequence model

Sub-pathway: beta-alanine from L-aspartate
Step 1 of 1: Aspartate 1-decarboxylase, gene panD (BMASAVP1_A2313), UniProt A1V5W9, EC 4.1.1.11
  L-aspartate + H(+) = beta-alanine + CO2 [RHEA:19497]
  Cofactors: pyruvate
  Location: Cytoplasm
  Function: Catalyzes the pyruvoyl-dependent decarboxylation of aspartate to produce beta-alanine.
  Evidence for the pathway: by sequence model

Sub-pathway: (R)-pantothenate from (R)-pantoate and beta-alanine
Step 1 of 1: Pantothenate synthetase, gene panC (BMASAVP1_A2312), UniProt A1V5W8, EC 6.3.2.1
  (R)-pantoate + beta-alanine + ATP = (R)-pantothenate + AMP + diphosphate + H(+) [RHEA:10912]
  Location: Cytoplasm
  Evidence for the pathway: by sequence model
